MNXR167112: reaction in the MetaNetX namespace

Reaction: (5Z,8Z,11Z,14Z)-eicosatetraenoyl-CoA + 1-hexadecanoyl-sn-glycero-3-phosphate = 1-hexadecanoyl-2-(5Z,8Z,11Z,14Z-eicosatetraenoyl)-sn-glycero-3-phosphate + CoA
Mass and charge balanced.

The same reaction in each source database:
- Rhea 35915: 1-hexadecanoyl-sn-glycero-3-phosphate + (5Z,8Z,11Z,14Z)-eicosatetraenoyl-CoA = 1-hexadecanoyl-2-(5Z,8Z,11Z,14Z-eicosatetraenoyl)-sn-glycero-3-phosphate + CoA
